# transcription initiation factor TFIID subunit 12
KEGG ortholog K03126
Symbol: TAF12

Pathways
  Basal transcription factors (map03022)

Functional classification
  KEGG Orthology (KO) > Brite Hierarchies > Protein families: genetic information processing > Transcription machinery
  KEGG Orthology (KO) > Brite Hierarchies > Protein families: genetic information processing > Chromosome and associated proteins
  Transcription machinery > Eukaryotic type > RNA polymerase II system > Basal transcription factors > TFIID
  Transcription machinery > Eukaryotic type > RNA polymerase II system > Coactivators > SAGA/TFTC/STAGA complex
  Chromosome and associated proteins > Eukaryotic type > Histone modification proteins > HAT complexes > PCAF complex
  Chromosome and associated proteins > Eukaryotic type > Histone modification proteins > HAT complexes > STAGA complex
  Chromosome and associated proteins > Eukaryotic type > Histone modification proteins > HAT complexes > TFTC complex
  Chromosome and associated proteins > Eukaryotic type > Histone modification proteins > HAT complexes > SAGA complex
  Chromosome and associated proteins > Eukaryotic type > Histone modification proteins > HAT complexes > SLIK complex

Genes in model organisms
  Homo sapiens (human): TAF12
  Mus musculus (house mouse): Taf12
  Drosophila melanogaster (fruit fly): Taf12L, Taf12
  Saccharomyces cerevisiae (budding yeast): TAF12
  Arabidopsis thaliana (thale cress): EER4, TAF12
  Rattus norvegicus (rat): Taf12
  Danio rerio (zebrafish): taf12
  Schizosaccharomyces pombe (fission yeast): taf12
  Oryza sativa japonica (Japanese rice): 4325055, 4327470

Cross-references
  GO: 0016251

References
  Sanders SL et al. Molecular characterization of Saccharomyces cerevisiae TFIID. Mol Cell Biol 22:6000-13 (2002) doi:10.1128/MCB.22.16.6000-6013.2002
